Organism: Vibrio atlanticus (strain LGP32) (Vibrio splendidus (strain Mel32))

Sub-pathway: L-leucine from 3-methyl-2-oxobutanoate
Step 1 of 4: 2-isopropylmalate synthase, gene leuA (VS_0380), UniProt B7VIF2, EC 2.3.3.13
  3-methyl-2-oxobutanoate + acetyl-CoA + H2O = (2S)-2-isopropylmalate + CoA + H(+) [RHEA:21524]
  Cofactors: Mn(2+)
  Location: Cytoplasm
  Function: Catalyzes the condensation of the acetyl group of acetyl-CoA with 3-methyl-2-oxobutanoate (2-ketoisovalerate) to form 3-carboxy-3-hydroxy-4-methylpentanoate (2-isopropylmalate).
  Evidence for the pathway: by sequence model
Step 2 of 4: 3-isopropylmalate dehydratase small subunit, gene leuD (VS_0377), UniProt B7VIE9, EC 4.2.1.33
  (2R,3S)-3-isopropylmalate = (2S)-2-isopropylmalate [RHEA:32287]
  Evidence for the pathway: by sequence model

Pathway: L-leucine biosynthesis (amino-acid biosynthesis) in Vibrio atlanticus (strain LGP32) (Vibrio splendidus (strain Mel32)).
